LPS lipid A biosynthesis in Neisseria meningitidis serogroup C / serotype 2a (strain ATCC 700532 / DSM 15464 / FAM18)

Class: Bacterial outer membrane biogenesis

Member: Bifunctional protein GlmU, gene glmU (NMC0015), UniProt A1KR65, EC 2.7.7.23, 2.3.1.157
  alpha-D-glucosamine 1-phosphate + acetyl-CoA = N-acetyl-alpha-D-glucosamine 1-phosphate + CoA + H(+) [RHEA:13725]
  N-acetyl-alpha-D-glucosamine 1-phosphate + UTP + H(+) = UDP-N-acetyl-alpha-D-glucosamine + diphosphate [RHEA:13509]
  Cofactors: Mg(2+)
  Location: Cytoplasm
  Function: Catalyzes the last two sequential reactions in the de novo biosynthetic pathway for UDP-N-acetylglucosamine (UDP-GlcNAc). The C-terminal domain catalyzes the transfer of acetyl group from acetyl coenzyme A to glucosamine-1-phosphate (GlcN-1-P) to produce N-acetylglucosamine-1-phosphate (GlcNAc-1-P), which is converted into UDP-GlcNAc by the transfer of uridine 5-monophosphate (from uridine 5-triphosphate), a reaction catalyzed by the N-terminal domain.
  Evidence for the pathway: by sequence model
Member: Lipid-A-disaccharide synthase, gene lpxB (NMC0191), UniProt A1KRN0, EC 2.4.1.182
  a lipid X + a UDP-2-N,3-O-bis[(3R)-3-hydroxyacyl]-alpha-D-glucosamine = a lipid A disaccharide + UDP + H(+) [RHEA:67828]
  Evidence for the pathway: by sequence model
Member: UDP-3-O-acylglucosamine N-acyltransferase, gene lpxD (NMC0171), UniProt A1KRL2, EC 2.3.1.191
  a UDP-3-O-[(3R)-3-hydroxyacyl]-alpha-D-glucosamine + a (3R)-hydroxyacyl-[ACP] = a UDP-2-N,3-O-bis[(3R)-3-hydroxyacyl]-alpha-D-glucosamine + holo-[ACP] + H(+) [RHEA:53836]
  Function: Catalyzes the N-acylation of UDP-3-O-acylglucosamine using 3-hydroxyacyl-ACP as the acyl donor. Is involved in the biosynthesis of lipid A, a phosphorylated glycolipid that anchors the lipopolysaccharide to the outer membrane of the cell.
  Evidence for the pathway: by sequence model
